# Biotin
Organism: Mus musculus

Receptors in cell-cell communication lists:
Slc5a6 (Sodium-dependent multivitamin transporter): listed by MEBOCOST; metabolite transporter; PMID 27084392